Kinetic measurements of one enzymatic reaction
Trypanosoma brucei: trypanothione synthase (EC 6.3.1.9), tryS (Q8IEX1). Source: Dissecting the catalytic mechanism of Trypanosoma brucei trypanothione synthetase by kinetic analysis and computational modeling (PMID 23814051).
  forward direction

Reaction: Spermidine + Enzyme-ATP-Glutathione complex <-> Enzyme-ATP-Glutathione-Spermidine complex (SABIO-RK)